Text mining of the figure suggests these Homo sapiens genes: NLRP3, CD4, SIRT1, HIF1A, AHR, TLR4, MYD88

Caption: Short-chain fatty acid-associated signaling pathways in metabolic dysfunction-associated steatotic liver disease/metabolic dysfunction-associated steatohepatitis. Short-chain fatty acids (SCFAs) decrease the expression of interleukin (IL)-1β, IL-6, and tumor necrosis factor-α by inhibiting the TLR4/MyD88 signaling pathway. Consequently, the triglyceride, total cholesterol, liver steatosis, and inflammation are decreased. SCFAs alleviate inflammation through inhibition of histone deacetylase and the NLRP3 signaling pathway. SCFAs promote IL10+ Treg to accelerate macrophage to induce elevated IL-10 production, conferring anti-inflammatory and anti-fibrosis function. SCFA promotes CD4+ T cells to produce IL-22 through HIFα and aryl hydrocarbon receptor signaling pathways. SCFA activates Nrf2 through the AMPK signaling pathway and its downstream signaling SIRT1/PI3k/MTORC2/AKT, presenting the anti-oxidative effect, and decreasing lipid metabolism and inflammation. SCFAs confer the anti-fibrotic effect through platelet-derived growth factor-BB inhibition, AMPK/PPARγ activation, and c-Jun inhibition signaling pathways. SCFA inhibits the activation of hepatic stellate cells via inhibiting the TGF-β1-mediated signaling pathway. TNF-α: Tumor necrosis factor-α; HDAC: Histone deacetylase; HSC: Hepatic stellate cells; IL: Interleukin. This figure was created using BioRender.com (Supplementary material)
Paper: Roles of short-chain fatty acids in metabolic dysfunction-associated steatotic liver disease and metabolic dysfunction-associated steatohepatitis. Chun-Ye Zhang, et al. World J Hepatol. 2025 Nov 27;17(11). PMC12683382, F4
Pathway figure: Short-chain fatty acid-associated signaling pathways in metabolic dysfunction-associated steatotic liver disease/metabolic dysfunction-associated steatohepatitis
